PFKFB2 (6-phosphofructo-2-kinase/fructose-2,6-biphosphatase 2)
Signalling relations curated in SPIKE. Organism: Homo sapiens.

- Member of: PFKFB* (family)
- Interacts with: YWHAZ [PMID 15161933]; YWHAG (Y2H) [PMID 17145710]; YWHAQ (IP) [PMID 16713569]